MNXR192815: C-terminal [mycofactocin precursor peptide]-glycyl-3-amino-5-[(4-hydroxyphenyl)methyl]-4,4-dimethylpyrrolidin-2-one lyase (C-terminal [mycofactocin precursor peptide]-glycyl-L-valyl-4-[2-aminoethenyl]phenol-forming)

Reaction: Reduced acceptor + C-Terminal [mycofactocin precursor peptide]-glycyl-L-valyl-4-[2-aminoethenyl]phenol + S-adenosyl-L-methionine = 5'-deoxyadenosine + C-Terminal [mycofactocin precursor peptide]-glycyl-3-amino-5-[(4-hydroxyphenyl)methyl]-4,4-dimethylpyrrolidin-2-one + L-methionine + Acceptor
Not balanced or not checked.
Compounds:
- Reduced acceptor (MNXM1102419; keggC:C00030)
- C-Terminal [mycofactocin precursor peptide]-glycyl-L-valyl-4-[2-aminoethenyl]phenol (MNXM1133745; keggC:C22345), C15H20N3O3*, charge 0, SMILES [*]NCC(=O)N[C@H](C(=O)N/C=C/C1=CC=C(O)C=C1)C(C)C
- S-adenosyl-L-methionine (MNXM1363767; chebi:59789), C15H23N6O5S, charge 1, SMILES C[S+](CC[C@H]([NH3+])C(=O)[O-])C[C@H]1O[C@@H](N2C=NC3=C2N=CN=C3N)[C@H](O)[C@@H]1O
- 5'-deoxyadenosine (MNXM1103313; chebi:17319), C10H13N5O3, charge 0, SMILES C[C@H]1O[C@@H](N2C=NC3=C2N=CN=C3N)[C@H](O)[C@@H]1O
- C-Terminal [mycofactocin precursor peptide]-glycyl-3-amino-5-[(4-hydroxyphenyl)methyl]-4,4-dimethylpyrrolidin-2-one (MNXM1133751; keggC:C22365), C15H20N3O3*, charge 0, SMILES [*]NCC(=O)NC1C(=O)NC(CC2=CC=C(O)C=C2)C1(C)C
- L-methionine (MNXM738804; chebi:57844), C5H11NO2S, charge 0, SMILES CSCC[C@H]([NH3+])C(=O)[O-]
- Acceptor (MNXM8975; keggC:C00028)
EC numbers: 4.1.99.26 (3-amino-5-[(4-hydroxyphenyl)methyl]-4,4-dimethylpyrrolidin-2-one synthase)

The same reaction in each source database:
- KEGG R12750 (C-terminal [mycofactocin precursor peptide]-glycyl-3-amino-5-[(4-hydroxyphenyl)methyl]-4,4-dimethylpyrrolidin-2-one lyase (C-terminal [mycofactocin precursor peptide]-glycyl-L-valyl-4-[2-aminoethenyl]phenol-forming)): C-Terminal [mycofactocin precursor peptide]-glycyl-3-amino-5-[(4-hydroxyphenyl)methyl]-4,4-dimethylpyrrolidin-2-one + 5'-Deoxyadenosine + L-Methionine + Acceptor <=> C-Terminal [mycofactocin precursor peptide]-glycyl-L-valyl-4-[2-aminoethenyl]phenol + S-Adenosyl-L-methionine + Reduced acceptor
